FMR1 (fragile X mental retardation 1)
Signalling relations curated in SPIKE. Organism: Homo sapiens.

- Downstream: FMR1 activates (+) PAK1 by physical interaction [Hayashi 2007, PMID 17592139]
- Interacts with: CYFIP1 (Y2H) [PMID 11438699]; UBE2I (IP) [PMID 16713569]; FXR2 (IP) [PMID 16713569]; CYFIP2 (Y2H) [PMID 11438699]